Organism: Streptococcus pyogenes serotype M18 (strain MGAS8232)

Sub-pathway: 2-amino-4-hydroxy-6-hydroxymethyl-7,8-dihydropteridine diphosphate from 7,8-dihydroneopterin triphosphate
Step 3 of 4: Dihydroneopterin aldolase, gene folB (spyM18_1061), UniProt P0A3E2, EC 4.1.2.25
  7,8-dihydroneopterin = 6-hydroxymethyl-7,8-dihydropterin + glycolaldehyde [RHEA:10540]
  Function: Catalyzes the conversion of 7,8-dihydroneopterin to 6-hydroxymethyl-7,8-dihydropterin.
Step 4 of 4: 2-amino-4-hydroxy-6-hydroxymethyldihydropteridine pyrophosphokinase, gene folK (spyM18_1062), UniProt Q8P151, EC 2.7.6.3
  6-hydroxymethyl-7,8-dihydropterin + ATP = (7,8-dihydropterin-6-yl)methyl diphosphate + AMP + H(+) [RHEA:11412]
  Function: Catalyzes the transfer of pyrophosphate from adenosine triphosphate (ATP) to 6-hydroxymethyl-7,8-dihydropterin, an enzymatic step in folate biosynthesis pathway.
  Evidence for the pathway: by similarity

Sub-pathway: 7,8-dihydrofolate from 2-amino-4-hydroxy-6-hydroxymethyl-7,8-dihydropteridine diphosphate and 4-aminobenzoate
Step 1 of 2: Dihydropteroate synthase, gene folP (spyM18_1060), UniProt Q8P152, EC 2.5.1.15
  (7,8-dihydropterin-6-yl)methyl diphosphate + 4-aminobenzoate = 7,8-dihydropteroate + diphosphate [RHEA:19949]
  Cofactors: Mg(2+)

Pathway: tetrahydrofolate biosynthesis (cofactor biosynthesis) in Streptococcus pyogenes serotype M18 (strain MGAS8232).
